A KEGG ortholog group

Reactions catalysed
- Starch <=> Dextrin + Maltose (R02112)
- Maltodextrin + H2O <=> Maltose (R11262)

Pathways
- Starch and sucrose metabolism (map00500)
- Metabolic pathways (map01100)
- Biosynthesis of secondary metabolites (map01110)

Functional classification
- Enzymes > 3. Hydrolases > 3.2  Glycosylases > 3.2.1  Glycosidases, i.e. enzymes that hydrolyse O- and S-glycosyl compounds > 3.2.1.2  this ortholog

Name of this ortholog: beta-amylase
KEGG ortholog K01177
EC: 3.2.1.2

Genes in model organisms
- Arabidopsis thaliana (thale cress): BAM6, BAM7, BAM1, BAM2, BAM5, CT-BMY, BMY2
- Oryza sativa japonica (Japanese rice): 4328183, 4331577, 4343510, 4347903, 4348840, 4349417, 9267841, 9268236

Cross-references
- GO: 0016161
- CAZy: GH14

References
- Fulton DC et al. Beta-AMYLASE4, a noncatalytic protein required for starch breakdown, acts upstream of three active beta-amylases in Arabidopsis chloroplasts. Plant Cell 20:1040-58 (2008) doi:10.1105/tpc.107.056507
